KEGG maps of the key target distribution
Alpinetin Targets Mitophagy Pathways to Mitigate Parkinson's Disease Progression. Zilu Shen, et al. CNS Neurosci Ther. 2025 Dec;31(12). PMC12672210, F4

KEGG maps of the key target distribution. (A) The dopaminergic synapse pathway. (B) The mitophagy‐animal pathway. The white represents other targets of the pathway, and red represents the key target of Alpinetin against PD. KEGG, Kyoto Encyclopedia of Genes and Genomes; PD, Parkinson's disease

Possible Homo sapiens genes, matched automatically to the figure's text: TH, COMT, DDC, CLOCK, ATF4, JUN, USP30, SHE, OPTN, TFEB, TFE3, E2F1, FOXO3
